Flahaut2013 - Genome-scale metabolic model of L.lactis (MG1363) (BioModels MODEL1310300000): Putative
Organism: Lactococcus lactis
1 reaction and 1 gene.

1. N acetylmannosamine 6 phoshpate epimerase (AMANAPE)
   N Acetyl D mannosamine 6 phosphate → N Acetyl D glucosamine 6 phosphate  (cytoplasm)
   Genes: llmg_1317